Adenylyltransferase and sulfurtransferase MOCS3 (gene MOCS3, UniProt O95396, HMDBP02017, locus 20q13.13); also called Adenylyltransferase MOCS3, MPT synthase sulfurylase, Molybdenum cofactor synthesis protein 3, Molybdopterin synthase sulfurylase, Sulfur carrier protein MOCS2A adenylyltransferase, Sulfur carrier protein MOCS2A sulfurtransferase, Sulfurtransferase MOCS3

Organism: Homo sapiens
Type: enzyme
EC: 2.7.7.80, 2.8.1.11
Location: Cytoplasm; cytosol
General function: Involved in catalytic activity
Specific function: Plays a central role in 2-thiolation of mcm(5)S(2)U at tRNA wobble positions of tRNA(Lys), tRNA(Glu) and tRNA(Gln). Also essential during biosynthesis of the molybdenum cofactor. Acts by mediating the C-terminal thiocarboxylation of sulfur carriers URM1 and MOCS2A. Its N-terminus first activates URM1 and MOCS2A as acyl-adenylates (-COAMP), then the persulfide sulfur on the catalytic cysteine is transferred to URM1 and MOCS2A to form thiocarboxylation (-COSH) of their C-terminus. The reaction probably involves hydrogen sulfide that is generated from the persulfide intermediate and that acts as nucleophile towards URM1 and MOCS2A. Subsequently, a transient disulfide bond is formed. Does not use thiosulfate as sulfur donor; NFS1 probably acting as a sulfur donor for thiocarboxylation reactions.
Domains: ThiF (PF00899), Rhodanese (PF00581), MoeZ_MoeB (PF05237)

Reactions
Adenosine triphosphate + [molybdopterin-synthase sulfur-carrier protein]-Gly-Gly = Pyrophosphate + [molybdopterin-synthase sulfur-carrier protein]-Gly-Gly-AMP (experimental data)
[Molybdopterin-synthase sulfur-carrier protein]-Gly-Gly-AMP+[cysteine desulfurase]-S-sulfanyl-L-cysteine = Adenosine monophosphate + [molybdopterin-synthase sulfur-carrier protein]-Gly-NH-CH(2)-C(O)SH+cysteine desulfurase (experimental data)

Associated metabolites
Adenosine triphosphate; Pyrophosphate; Adenosine monophosphate

Pathways
5-methoxycarbonylmethyl-2-thiouridine-tRNA biosynthesis; molybdopterin biosynthesis; Sulfur relay system (map04122)

Gene Ontology
Biological process: tRNA wobble uridine modification; tRNA thio-modification; enzyme active site formation via L-cysteine persulfide; water-soluble vitamin metabolic process; Mo-molybdopterin cofactor biosynthetic process
Cellular component: cytosol
Function: binding; catalytic activity
Molecular function: URM1 activating enzyme activity; thiosulfate sulfurtransferase activity; nucleotidyltransferase activity; ATP binding; metal ion binding
Process: metabolic process

References
PMID 15489334, PMID 11780052, PMID 15073332, PMID 15910006, PMID 17459099, PMID 18650437, PMID 19017811